Class: protein

Ligands:
- CID-078 (inhibitor, binding; human)
- CIRc-014 (inhibitor, binding; pIC50 7.7; human; PMID 41721763)

Target: cyclin B1
Family: Cyclins (CCN)
Genes: human CCNB1; mouse Ccnb1; rat Ccnb1